MNXR181786: aldehyde dehydrogenase [NAD(P)+]

Reaction: NADH + (9Z,12Z)-octadecadienoate = cis-9-octadecenal + NAD(+) + H2O
Not balanced or not checked.
Compounds:
- NADH (MNXM10; chebi:57945), C21H27N7O14P2, charge -2, SMILES NC(=O)C1=CN([C@@H]2O[C@H](COP(=O)([O-])OP(=O)([O-])OC[C@H]3O[C@@H](N4C=NC5=C4N=CN=C5N)[C@H](O)[C@@H]3O)[C@@H](O)[C@H]2O)C=CC1
- (9Z,12Z)-octadecadienoate (MNXM1108069; chebi:30245), C18H31O2, charge -1, SMILES CCCCC/C=C\C/C=C\CCCCCCCC(=O)[O-]
- cis-9-octadecenal (MNXM737572; metacycM:CPD-12667), C18H34O, charge 0, SMILES CCCCCCCC/C=C\CCCCCCCC=O
- NAD(+) (MNXM8; chebi:57540), C21H26N7O14P2, charge -1, SMILES NC(=O)C1=CC=C[N+]([C@@H]2O[C@H](COP(=O)([O-])OP(=O)([O-])OC[C@H]3O[C@@H](N4C=NC5=C4N=CN=C5N)[C@H](O)[C@@H]3O)[C@@H](O)[C@H]2O)=C1
- H2O (WATER; mnx:WATER), H2O, charge 0, SMILES [H]O[H]
EC numbers: 1.2.1.5 (aldehyde dehydrogenase [NAD(P)(+)])

The same reaction in each source database:
- ModelSEED rxn36469 (aldehyde dehydrogenase [NAD(P)+]; ALDEHYDE-DEHYDROGENASE-NADORNOP+-RXN.c.metaexp.CPD-12667_LINOLEIC_ACID_NAD_NADH; ALDH; aldehyde:NAD(P)+ oxidoreductase): H2O + NAD + 9-octadecenal = NADH + 4 H+ + Linoleate
